Left side:
- (3E)-hexenoyl-CoA [trans-3-hexenoyl-CoA(4−)]: CHEBI:84790; formula C27H40N7O17P3S, charge -4; SMILES CC/C=C/CC(=O)SCCNC(=O)CCNC(=O)[C@H](O)C(C)(C)COP(=O)([O-])OP(=O)([O-])OC[C@H]1O[C@@H](n2cnc3c(N)ncnc32)[C@H](O)[C@@H]1OP(=O)([O-])[O-]
Right side:
- (2E)-hexenoyl-CoA [trans-hex-2-enoyl-CoA(4−)]: CHEBI:62077; formula C27H40N7O17P3S, charge -4; SMILES CCC/C=C/C(=O)SCCNC(=O)CCNC(=O)[C@H](O)C(C)(C)COP(=O)([O-])OP(=O)([O-])OC[C@H]1O[C@@H](n2cnc3c(N)ncnc32)[C@H](O)[C@@H]1OP(=O)([O-])[O-]
Reaction SMILES (left to right): CC/C=C/CC(=O)SCCNC(=O)CCNC(=O)[C@H](O)C(C)(C)COP(=O)([O-])OP(=O)([O-])OC[C@H]1O[C@@H](N2C=NC3=C2N=CN=C3N)[C@H](O)[C@@H]1OP(=O)([O-])[O-]>>CCC/C=C/C(=O)SCCNC(=O)CCNC(=O)[C@H](O)C(C)(C)COP(=O)([O-])OP(=O)([O-])OC[C@H]1O[C@@H](N2C=NC3=C2N=CN=C3N)[C@H](O)[C@@H]1OP(=O)([O-])[O-]
Status: approved, chemically balanced.

Enzymes curated in Swiss-Prot (11 proteins, 7 organisms):
- Rattus norvegicus (Rat): Ehhadh, Peroxisomal bifunctional enzyme (P07896; physiological direction left-to-right; experimental; PMID:12106015, PMID:2303409); Echs1, Enoyl-CoA hydratase, mitochondrial (P14604; physiological direction left-to-right; experimental; PMID:10074351)
- Bos taurus (Bovine): ECHS1, Enoyl-CoA hydratase, mitochondrial (Q58DM8; physiological direction left-to-right; by similarity)
- Cavia porcellus (Guinea pig): EHHADH, Peroxisomal bifunctional enzyme (P55100; physiological direction left-to-right; by similarity)
- Danio rerio (Zebrafish) (Brachydanio rerio): ehhadh, Peroxisomal bifunctional enzyme (Q6NYL3; physiological direction left-to-right; by similarity)
- Homo sapiens (Human): ECHS1, Enoyl-CoA hydratase, mitochondrial (P30084; physiological direction left-to-right; by similarity); EHHADH, Peroxisomal bifunctional enzyme (Q08426; physiological direction left-to-right; by similarity)
- Mus musculus (Mouse): Echs1, Enoyl-CoA hydratase, mitochondrial (Q8BH95; physiological direction left-to-right; by similarity); Ehhadh, Peroxisomal bifunctional enzyme (Q9DBM2; physiological direction left-to-right; by similarity)
- Pongo abelii (Sumatran orangutan) (Pongo pygmaeus abelii): EHHADH, Peroxisomal bifunctional enzyme (Q5R5M8; physiological direction left-to-right; by similarity); ECHS1, Enoyl-CoA hydratase, mitochondrial (Q5R646; physiological direction left-to-right; by similarity)

Literature: PMID:12106015, PMID:2303409

These participants make up RHEA:45736: (3E)-hexenoyl-CoA = (2E)-hexenoyl-CoA
Gene Ontology function: GO:0004165 delta(3)-delta(2)-enoyl-CoA isomerase activity
Specific form of: a (3E)-enoyl-CoA = a 4-saturated (2E)-enoyl-CoA (RHEA:45228)
